One subsystem of iLF82_1304, a genome-scale metabolic model of Escherichia coli LF82: 271 reactions and 6 genes (part 2 of 2).

reaction | equation | compartment | EC | gene rule | PMID
Beta D-galactose transport via diffusion (extracellular to periplasm) | Beta D-Galactose [extracellular space] ⇌ Beta D-Galactose [periplasm] | several | - | phoE [LF82_1658] or ompF [LF82_1561] or ompN [LF82_1563] or ompC [LF82_1560] | -
Hexanoate transport via diffusion (extracellular to periplasm) | Hexanoate (n-C6:0) [extracellular space] ⇌ Hexanoate (n-C6:0) [periplasm] | several | - | ompC [LF82_1560] or phoE [LF82_1658] or ompF [LF82_1561] or ompN [LF82_1563] | -
Hydrogen peroxide transport via diffusion (external) | Hydrogen peroxide [extracellular space] ⇌ Hydrogen peroxide [periplasm] | several | - | phoE [LF82_1658] or ompF [LF82_1561] or ompN [LF82_1563] or ompC [LF82_1560] | -
H2O transport via diffusion (extracellular to periplasm) | H2O [extracellular space] ⇌ H2O [periplasm] | several | - | ompA [LF82_1559] or ompC [LF82_1560] or phoE [LF82_1658] or ompG [LF82_1562] or ompN [LF82_1563] or ompF [LF82_1561] (can also be spontaneous) | -
H2s transport via diffusion (extracellular to periplasm) | Hydrogen sulfide [extracellular space] ⇌ Hydrogen sulfide [periplasm] | several | - | phoE [LF82_1658] or ompF [LF82_1561] or ompN [LF82_1563] or ompC [LF82_1560] | -
Hydrogen transport via diffusion (extracellular to periplasm) | Hydrogen [extracellular space] ⇌ Hydrogen [periplasm] | several | - | phoE [LF82_1658] or ompF [LF82_1561] or ompN [LF82_1563] or ompC [LF82_1560] | -
Hypoxanthine transport via diffusion (extracellular to periplasm) | Hypoxanthine [extracellular space] ⇌ Hypoxanthine [periplasm] | several | - | phoE [LF82_1658] or ompF [LF82_1561] or ompN [LF82_1563] or ompC [LF82_1560] | -
Proton transport via diffusion (extracellular to periplasm) | H+ [extracellular space] ⇌ H+ [periplasm] | several | - | ompF [LF82_1561] or ompN [LF82_1563] or ompC [LF82_1560] or phoE [LF82_1658] | -
L-galactonate transport via diffusion (extracellular to periplasm) | L-Galactonate [extracellular space] ⇌ L-Galactonate [periplasm] | several | - | ompC [LF82_1560] or ompN [LF82_1563] or ompF [LF82_1561] or phoE [LF82_1658] | -
3-hydroxycinnamic acid transport via diffusion (extracellular to periplasm) | 3-hydroxycinnamic acid [extracellular space] ⇌ 3-hydroxycinnamic acid [periplasm] | several | - | phoE [LF82_1658] or ompF [LF82_1561] or ompN [LF82_1563] or ompC [LF82_1560] | -
L-idonate transport via diffusion (extracellular to periplasm) | L-Idonate [extracellular space] ⇌ L-Idonate [periplasm] | several | - | phoE [LF82_1658] or ompF [LF82_1561] or ompN [LF82_1563] or ompC [LF82_1560] | -
D-galactonate transport via diffusion (extracellular to periplasm) | D-Galactonate [extracellular space] ⇌ D-Galactonate [periplasm] | several | - | phoE [LF82_1658] or ompF [LF82_1561] or ompN [LF82_1563] or ompC [LF82_1560] | -
L-isoleucine transport via diffusion (extracellular to periplasm) | L-Isoleucine [extracellular space] ⇌ L-Isoleucine [periplasm] | several | - | phoE [LF82_1658] or ompF [LF82_1561] or ompN [LF82_1563] or ompC [LF82_1560] | -
Mercury (Hg+2) transport via diffusion (extracellular to periplasm) | Mercury charged 2 [extracellular space] ⇌ Mercury charged 2 [periplasm] | several | - | phoE [LF82_1658] or ompF [LF82_1561] or ompN [LF82_1563] or ompC [LF82_1560] | -
IMP transport via diffusion (extracellular to periplasm) | IMP [extracellular space] ⇌ IMP [periplasm] | several | - | phoE [LF82_1658] or ompF [LF82_1561] or ompN [LF82_1563] or ompC [LF82_1560] | -
Indole transport via diffusion (extracellular to periplasm) | Indole [extracellular space] ⇌ Indole [periplasm] | several | - | phoE [LF82_1658] or ompF [LF82_1561] or ompN [LF82_1563] or ompC [LF82_1560] | -
L-histidine transport via diffusion (extracellular to periplasm) | L-Histidine [extracellular space] ⇌ L-Histidine [periplasm] | several | - | phoE [LF82_1658] or ompF [LF82_1561] or ompN [LF82_1563] or ompC [LF82_1560] | -
D-galactarte transport via diffusion (extracellular to periplasm) | D-Galactarate [extracellular space] ⇌ D-Galactarate [periplasm] | several | - | phoE [LF82_1658] or ompF [LF82_1561] or ompN [LF82_1563] or ompC [LF82_1560] | -
Inositol transport via diffusion (extracellular to periplasm) | Myo-Inositol [extracellular space] ⇌ Myo-Inositol [periplasm] | several | - | phoE [LF82_1658] or ompF [LF82_1561] or ompN [LF82_1563] or ompC [LF82_1560] | -
L-leucine transport via diffusion (extracellular to periplasm) | L-Leucine [extracellular space] ⇌ L-Leucine [periplasm] | several | - | phoE [LF82_1658] or ompF [LF82_1561] or ompN [LF82_1563] or ompC [LF82_1560] | -
Isethionate transport via diffusion (extracellular to periplasm) | Isethionic acid [extracellular space] ⇌ Isethionic acid [periplasm] | several | - | phoE [LF82_1658] or ompF [LF82_1561] or ompN [LF82_1563] or ompC [LF82_1560] | -
Lipoate transport via diffusion (extracellular to periplasm) | Lipoate [extracellular space] ⇌ Lipoate [periplasm] | several | - | ompN [LF82_1563] or ompC [LF82_1560] or ompF [LF82_1561] or phoE [LF82_1658] | -
Galactitol transport via diffusion (extracellular to periplasm) | Galactitol [extracellular space] ⇌ Galactitol [periplasm] | several | - | phoE [LF82_1658] or ompF [LF82_1561] or ompN [LF82_1563] or ompC [LF82_1560] | -
Potassium transport via diffusion (extracellular to periplasm) | Potassium [extracellular space] ⇌ Potassium [periplasm] | several | - | phoE [LF82_1658] or ompF [LF82_1561] or ompN [LF82_1563] or ompC [LF82_1560] | -
L-lactate transport via diffusion (extracellular to periplasm) | L-Lactate [extracellular space] ⇌ L-Lactate [periplasm] | several | - | ompF [LF82_1561] or ompN [LF82_1563] or ompC [LF82_1560] or phoE [LF82_1658] | -
L-alanyl-D-glutamate transport via diffusion (extracellular to periplasm) | L-alanine-D-glutamate [extracellular space] ⇌ L-alanine-D-glutamate [periplasm] | several | - | ompC [LF82_1560] or ompN [LF82_1563] or phoE [LF82_1658] or ompF [LF82_1561] | -
D-galacturonate transport via diffusion (extracellular to periplasm) | D-Galacturonate [extracellular space] ⇌ D-Galacturonate [periplasm] | several | - | phoE [LF82_1658] or ompF [LF82_1561] or ompN [LF82_1563] or ompC [LF82_1560] | -
L-alanyl-L-glutamate transport via diffusion (extracellular to periplasm) | L-alanine-L-glutamate [extracellular space] ⇌ L-alanine-L-glutamate [periplasm] | several | - | ompC [LF82_1560] or ompN [LF82_1563] or phoE [LF82_1658] or ompF [LF82_1561] | -
Lactose transport via diffusion (extracellular to periplasm) | Lactose [extracellular space] ⇌ Lactose [periplasm] | several | - | phoE [LF82_1658] or ompF [LF82_1561] or ompN [LF82_1563] or ompC [LF82_1560] | -
D-galactose transport via diffusion (extracellular to periplasm) | D-Galactose [extracellular space] ⇌ D-Galactose [periplasm] | several | - | phoE [LF82_1658] or ompF [LF82_1561] or ompN [LF82_1563] or ompC [LF82_1560] | -
L-lysine transport via diffusion (extracellular to periplasm) | L-Lysine [extracellular space] ⇌ L-Lysine [periplasm] | several | - | phoE [LF82_1658] or ompF [LF82_1561] or ompN [LF82_1563] or ompC [LF82_1560] | -
L-Lyxose transport via diffusion (extracellular to periplasm) | L-Lyxose [extracellular space] ⇌ L-Lyxose [periplasm] | several | - | phoE [LF82_1658] or ompF [LF82_1561] or ompN [LF82_1563] or ompC [LF82_1560] | -
D-glucosamine 6-phosphate transport via diffusion (extracellular to periplasm) | D-Glucosamine 6-phosphate [extracellular space] ⇌ D-Glucosamine 6-phosphate [periplasm] | several | - | phoE [LF82_1658] or ompF [LF82_1561] or ompN [LF82_1563] or ompC [LF82_1560] | -
D-Malate transport via diffusion (extracellular to periplasm) | D-Malate [extracellular space] ⇌ D-Malate [periplasm] | several | - | ompC [LF82_1560] or ompN [LF82_1563] or phoE [LF82_1658] or ompF [LF82_1561] | -
Melibiose transport via diffusion (extracellular to periplasm) | Melibiose [extracellular space] ⇌ Melibiose [periplasm] | several | - | phoE [LF82_1658] or ompF [LF82_1561] or ompN [LF82_1563] or ompC [LF82_1560] | -
Methanol transport via diffusion (extracellular to periplasm) | Methanol [extracellular space] ⇌ Methanol [periplasm] | several | - | ompN [LF82_1563] or ompF [LF82_1561] or ompC [LF82_1560] or phoE [LF82_1658] | -
D-glucosamine transport via diffusion (extracellular to periplasm) | D-Glucosamine [extracellular space] ⇌ D-Glucosamine [periplasm] | several | - | phoE [LF82_1658] or ompF [LF82_1561] or ompN [LF82_1563] or ompC [LF82_1560] | -
Malate transport via diffusion (extracellular to periplasm) | L-Malate [extracellular space] ⇌ L-Malate [periplasm] | several | - | phoE [LF82_1658] or ompF [LF82_1561] or ompN [LF82_1563] or ompC [LF82_1560] | -
D-methionine transport via diffusion (extracellular to periplasm) | D-Methionine [extracellular space] ⇌ D-Methionine [periplasm] | several | - | phoE [LF82_1658] or ompF [LF82_1561] or ompN [LF82_1563] or ompC [LF82_1560] | -
L-methionine S-oxide diffusion (extracellular) | L-Methionine Sulfoxide [extracellular space] ⇌ L-Methionine Sulfoxide [periplasm] | several | - | phoE [LF82_1658] or ompF [LF82_1561] or ompN [LF82_1563] or ompC [LF82_1560] | -
Mannose 6-phosphate transport via diffusion (extracellular to periplasm) | D-Mannose 6-phosphate [extracellular space] ⇌ D-Mannose 6-phosphate [periplasm] | several | - | phoE [LF82_1658] or ompF [LF82_1561] or ompN [LF82_1563] or ompC [LF82_1560] | -
2-O-alpha-mannosyl-D-glycerate transport via diffusion (extracellular to periplasm) | 2(alpha-D-Mannosyl)-D-glycerate [extracellular space] ⇌ 2(alpha-D-Mannosyl)-D-glycerate [periplasm] | several | - | phoE [LF82_1658] or ompF [LF82_1561] or ompN [LF82_1563] or ompC [LF82_1560] | -
D-mannose transport via diffusion (extracellular to periplasm) | D-Mannose [extracellular space] ⇌ D-Mannose [periplasm] | several | - | phoE [LF82_1658] or ompF [LF82_1561] or ompN [LF82_1563] or ompC [LF82_1560] | -
L-methionine R-oxide diffusion (extracellular) | L-methionine-R-sulfoxide [extracellular space] ⇌ L-methionine-R-sulfoxide [periplasm] | several | - | phoE [LF82_1658] or ompF [LF82_1561] or ompN [LF82_1563] or ompC [LF82_1560] | -
L-methionine transport via diffusion (extracellular to periplasm) | L-Methionine [extracellular space] ⇌ L-Methionine [periplasm] | several | - | phoE [LF82_1658] or ompF [LF82_1561] or ompN [LF82_1563] or ompC [LF82_1560] | -
Magnesium (Mg+2) transport via diffusion (extracellular to periplasm) | Magnesium [extracellular space] ⇌ Magnesium [periplasm] | several | - | phoE [LF82_1658] or ompF [LF82_1561] or ompN [LF82_1563] or ompC [LF82_1560] | -
Minocycline transport via diffusion (extracellular to periplasm) | Minocycline [extracellular space] ⇌ Minocycline [periplasm] | several | - | ompN [LF82_1563] or ompC [LF82_1560] or ompF [LF82_1561] or phoE [LF82_1658] | -
Gamma-butyrobetaine transport via diffusion (extracellular to periplasm) | Gamma-butyrobetaine [extracellular space] ⇌ Gamma-butyrobetaine [periplasm] | several | - | phoE [LF82_1658] or ompF [LF82_1561] or ompN [LF82_1563] or ompC [LF82_1560] | -
S-methyl-L-methionine transport via diffusion (extracellular to periplasm) | S-Methyl-L-methionine [extracellular space] ⇌ S-Methyl-L-methionine [periplasm] | several | - | phoE [LF82_1658] or ompF [LF82_1561] or ompN [LF82_1563] or ompC [LF82_1560] | -
Mannitol transport via diffusion (extracellular to periplasm) | D-Mannitol [extracellular space] ⇌ D-Mannitol [periplasm] | several | - | phoE [LF82_1658] or ompF [LF82_1561] or ompN [LF82_1563] or ompC [LF82_1560] | -
Manganese (Mn+2) transport via diffusion (extracellular to periplasm) | Manganese [extracellular space] ⇌ Manganese [periplasm] | several | - | phoE [LF82_1658] or ompF [LF82_1561] or ompN [LF82_1563] or ompC [LF82_1560] | -
Molybdate transport via diffusion (extracellular to periplasm) | Molybdate [extracellular space] ⇌ Molybdate [periplasm] | several | - | phoE [LF82_1658] or ompF [LF82_1561] or ompN [LF82_1563] or ompC [LF82_1560] | -
Methanesulfonate transport via diffusion (extracellular to periplasm) | Methanesulfonate [extracellular space] ⇌ Methanesulfonate [periplasm] | several | - | phoE [LF82_1658] or ompF [LF82_1561] or ompN [LF82_1563] or ompC [LF82_1560] | -
Sodium transport via diffusion (extracellular to periplasm) | Sodium [extracellular space] ⇌ Sodium [periplasm] | several | - | phoE [LF82_1658] or ompF [LF82_1561] or ompN [LF82_1563] or ompC [LF82_1560] | -
GDP transport via diffusion (extracellular to periplasm) | GDP [extracellular space] ⇌ GDP [periplasm] | several | - | ompN [LF82_1563] or ompC [LF82_1560] or ompF [LF82_1561] or phoE [LF82_1658] | -
Nitrious oxide transport via diffusion (extracellular to periplasm) | Nitrous oxide [extracellular space] ⇌ Nitrous oxide [periplasm] | several | - | phoE [LF82_1658] or ompF [LF82_1561] or ompN [LF82_1563] or ompC [LF82_1560] | -
Ammonia transport via diffusion (extracellular to periplasm) | Ammonium [extracellular space] ⇌ Ammonium [periplasm] | several | - | phoE [LF82_1658] or ompF [LF82_1561] or ompN [LF82_1563] or ompC [LF82_1560] | -
Nicotinic acid transport via diffusion (extracellular to periplasm) | Nicotinate [extracellular space] ⇌ Nicotinate [periplasm] | several | - | phoE [LF82_1658] or ompF [LF82_1561] or ompN [LF82_1563] or ompC [LF82_1560] | -
Nickel transport via diffusion (extracellular to periplasm) | Nickel [extracellular space] ⇌ Nickel [periplasm] | several | - | phoE [LF82_1658] or ompF [LF82_1561] or ompN [LF82_1563] or ompC [LF82_1560] | -
Nitrate transport via diffusion (extracellular to periplasm) | Nitrate [extracellular space] ⇌ Nitrate [periplasm] | several | - | ompN [LF82_1563] or phoE [LF82_1658] or ompF [LF82_1561] or ompC [LF82_1560] | -
NMN transport via diffusion (extracellular to periplasm) | NMN [extracellular space] ⇌ NMN [periplasm] | several | - | phoE [LF82_1658] or ompF [LF82_1561] or ompN [LF82_1563] or ompC [LF82_1560] | -
Nitric oxide transport via diffusion (extracellular to periplasm) | Nitric oxide [extracellular space] ⇌ Nitric oxide [periplasm] | several | - | phoE [LF82_1658] or ompF [LF82_1561] or ompN [LF82_1563] or ompC [LF82_1560] | -
Nitrite transport via diffusion (extracellular to periplasm) | Nitrite [extracellular space] ⇌ Nitrite [periplasm] | several | - | phoE [LF82_1658] or ompF [LF82_1561] or ompN [LF82_1563] or ompC [LF82_1560] | -
Superoxide anion transport via diffusion (extracellular to periplasm) | Superoxide anion [extracellular space] ⇌ Superoxide anion [periplasm] | several | - | ompN [LF82_1563] or ompC [LF82_1560] or phoE [LF82_1658] or ompF [LF82_1561] | -
Oxygen transport via diffusion (extracellular to periplasm) | O2 [extracellular space] ⇌ O2 [periplasm] | several | - | phoE [LF82_1658] or ompF [LF82_1561] or ompN [LF82_1563] or ompC [LF82_1560] | -
Octanoate transport via diffusion (extracellular to periplasm) | Octanoate (n-C8:0) [extracellular space] ⇌ Octanoate (n-C8:0) [periplasm] | several | - | phoE [LF82_1658] or ompF [LF82_1561] or ompN [LF82_1563] or ompC [LF82_1560] | -
Ornithine transport via diffusion (extracellular to periplasm) | Ornithine [extracellular space] ⇌ Ornithine [periplasm] | several | - | phoE [LF82_1658] or ompF [LF82_1561] or ompN [LF82_1563] or ompC [LF82_1560] | -
Orotate transport via diffusion (extracellular to periplasm) | Orotate [extracellular space] ⇌ Orotate [periplasm] | several | - | ompC [LF82_1560] or ompN [LF82_1563] or ompF [LF82_1561] or phoE [LF82_1658] | -
Phenethylacetaldehyde transport via diffusion (extracellular to periplasm) | Phenylacetaldehyde [extracellular space] ⇌ Phenylacetaldehyde [periplasm] | several | - | phoE [LF82_1658] or ompF [LF82_1561] or ompN [LF82_1563] or ompC [LF82_1560] | -
L-phenylalanine transport via diffusion (extracellular to periplasm) | L-Phenylalanine [extracellular space] ⇌ L-Phenylalanine [periplasm] | several | - | phoE [LF82_1658] or ompF [LF82_1561] or ompN [LF82_1563] or ompC [LF82_1560] | -
Phosphate transport via diffusion (extracellular to periplasm) | Phosphate [extracellular space] ⇌ Phosphate [periplasm] | several | - | phoE [LF82_1658] or ompF [LF82_1561] or ompN [LF82_1563] or ompC [LF82_1560] | -
Pantothenate transport via diffusion (extracellular to periplasm) | (R)-Pantothenate [extracellular space] ⇌ (R)-Pantothenate [periplasm] | several | - | phoE [LF82_1658] or ompF [LF82_1561] or ompN [LF82_1563] or ompC [LF82_1560] | -
Propanal transport via diffusion (extracellular to periplasm) | Propanal [extracellular space] ⇌ Propanal [periplasm] | several | - | phoE [LF82_1658] or ompF [LF82_1561] or ompN [LF82_1563] or ompC [LF82_1560] | -
Propionate transport via diffusion | Propionate (n-C3:0) [extracellular space] ⇌ Propionate (n-C3:0) [periplasm] | several | - | ompN [LF82_1563] or ompF [LF82_1561] or ompC [LF82_1560] or phoE [LF82_1658] | -
3-phenylpropionate transport via diffusion (extracellular to periplasm) | Phenylpropanoate [extracellular space] ⇌ Phenylpropanoate [periplasm] | several | - | phoE [LF82_1658] or ompF [LF82_1561] or ompN [LF82_1563] or ompC [LF82_1560] | -
Phosphonate transport via diffusion (extracellular to periplasm) | Phosphonate [extracellular space] ⇌ Phosphonate [periplasm] | several | - | phoE [LF82_1658] or ompF [LF82_1561] or ompN [LF82_1563] or ompC [LF82_1560] | -
L-proline transport via diffusion (extracellular to periplasm) | L-Proline [extracellular space] ⇌ L-Proline [periplasm] | several | - | ompN [LF82_1563] or ompC [LF82_1560] or phoE [LF82_1658] or ompF [LF82_1561] | -
Psicoselysine transporter via diffusion (extracellular) | Psicoselysine [extracellular space] ⇌ Psicoselysine [periplasm] | several | - | ompC [LF82_1560] or ompN [LF82_1563] or phoE [LF82_1658] or ompF [LF82_1561] | -
L-Prolinylglycine transport via diffusion (extracellular to periplasm) | L-Prolinylglycine [extracellular space] ⇌ L-Prolinylglycine [periplasm] | several | - | phoE [LF82_1658] or ompF [LF82_1561] or ompN [LF82_1563] or ompC [LF82_1560] | -
Phospho-L-serine transport via diffusion (extracellular to periplasm) | O-Phospho-L-serine [extracellular space] ⇌ O-Phospho-L-serine [periplasm] | several | - | phoE [LF82_1658] or ompF [LF82_1561] or ompN [LF82_1563] or ompC [LF82_1560] | -
Quinate transport via diffusion (extracellular to periplasm) | Quinate [extracellular space] ⇌ Quinate [periplasm] | several | - | ompC [LF82_1560] or ompN [LF82_1563] or phoE [LF82_1658] or ompF [LF82_1561] | -
Ribose 5-phosphate transport via diffusion (extracellular to periplasm) | Alpha-D-Ribose 5-phosphate [extracellular space] ⇌ Alpha-D-Ribose 5-phosphate [periplasm] | several | - | phoE [LF82_1658] or ompF [LF82_1561] or ompN [LF82_1563] or ompC [LF82_1560] | -
Putrescine transport via diffusion (extracellular to periplasm) | Putrescine [extracellular space] ⇌ Putrescine [periplasm] | several | - | phoE [LF82_1658] or ompF [LF82_1561] or ompN [LF82_1563] or ompC [LF82_1560] | -
Ribose transport via diffusion (extracellular to periplasm) | D-Ribose [extracellular space] ⇌ D-Ribose [periplasm] | several | - | phoE [LF82_1658] or ompF [LF82_1561] or ompN [LF82_1563] or ompC [LF82_1560] | -
L-rhamnose transport via diffusion (extracellular to periplasm) | L-Rhamnose [extracellular space] ⇌ L-Rhamnose [periplasm] | several | - | ompC [LF82_1560] or phoE [LF82_1658] or ompF [LF82_1561] or ompN [LF82_1563] | -
Pyridoxamine transport via diffusion (extracellular) | Pyridoxamine [extracellular space] ⇌ Pyridoxamine [periplasm] | several | - | ompC [LF82_1560] or ompF [LF82_1561] or ompN [LF82_1563] or phoE [LF82_1658] | -
Pyridoxine transport via diffusion (extracellular) | Pyridoxine [extracellular space] ⇌ Pyridoxine [periplasm] | several | - | ompC [LF82_1560] or ompF [LF82_1561] or ompN [LF82_1563] or phoE [LF82_1658] | -
Pyridoxal transport via diffusion (extracellular) | Pyridoxal [extracellular space] ⇌ Pyridoxal [periplasm] | several | - | ompC [LF82_1560] or ompF [LF82_1561] or ompN [LF82_1563] or phoE [LF82_1658] | -
Phenethylamine transport via diffusion (extracellular to periplasm) | Phenethylamine [extracellular space] ⇌ Phenethylamine [periplasm] | several | - | phoE [LF82_1658] or ompF [LF82_1561] or ompN [LF82_1563] or ompC [LF82_1560] | -
Pyruvate transport via diffusion (extracellular to periplasm) | Pyruvate [extracellular space] ⇌ Pyruvate [periplasm] | several | - | phoE [LF82_1658] or ompF [LF82_1561] or ompN [LF82_1563] or ompC [LF82_1560] | -
SO2 transport via diffusion (extracellular to periplasm) | Sulfur dioxide [extracellular space] ⇌ Sulfur dioxide [periplasm] | several | - | phoE [LF82_1658] or ompF [LF82_1561] or ompN [LF82_1563] or ompC [LF82_1560] | -
Sulfite transport via diffusion (extracellular to periplasm) | Sulfite [extracellular space] ⇌ Sulfite [periplasm] | several | - | phoE [LF82_1658] or ompF [LF82_1561] or ompN [LF82_1563] or ompC [LF82_1560] | -
Sulfate transport via diffusion (extracellular to periplasm) | Sulfate [extracellular space] ⇌ Sulfate [periplasm] | several | - | phoE [LF82_1658] or ompF [LF82_1561] or ompN [LF82_1563] or ompC [LF82_1560] | -
Spermidine transport via diffusion (extracellular to periplasm) | Spermidine [extracellular space] ⇌ Spermidine [periplasm] | several | - | phoE [LF82_1658] or ompF [LF82_1561] or ompN [LF82_1563] or ompC [LF82_1560] | -
D-sorbitol transport via diffusion (extracellular to periplasm) | D-Sorbitol [extracellular space] ⇌ D-Sorbitol [periplasm] | several | - | phoE [LF82_1658] or ompF [LF82_1561] or ompN [LF82_1563] or ompC [LF82_1560] | -
Selenate transport via diffusion (extracellular to periplasm) | Selenate [extracellular space] ⇌ Selenate [periplasm] | several | - | ompN [LF82_1563] or ompF [LF82_1561] or ompC [LF82_1560] or phoE [LF82_1658] | -
Succinate transport via diffusion (extracellular to periplasm) | Succinate [extracellular space] ⇌ Succinate [periplasm] | several | - | phoE [LF82_1658] or ompF [LF82_1561] or ompN [LF82_1563] or ompC [LF82_1560] | -
Sucrose transport transport via diffusion (extracellular to periplasm) | Sucrose [extracellular space] ⇌ Sucrose [periplasm] | several | - | phoE [LF82_1658] or ompF [LF82_1561] or ompN [LF82_1563] or ompC [LF82_1560] | -
L-serine transport via diffusion (extracellular to periplasm) | L-Serine [extracellular space] ⇌ L-Serine [periplasm] | several | - | phoE [LF82_1658] or ompF [LF82_1561] or ompN [LF82_1563] or ompC [LF82_1560] | -
Sulfoaceate transport via diffusion (extracellular to periplasm) | Sulfoacetate [extracellular space] ⇌ Sulfoacetate [periplasm] | several | - | ompN [LF82_1563] or ompC [LF82_1560] or phoE [LF82_1658] or ompF [LF82_1561] | -
D-tartrate transport via diffusion (extracellular to periplasm) | D-tartrate [extracellular space] ⇌ D-tartrate [periplasm] | several | - | ompN [LF82_1563] or ompC [LF82_1560] or phoE [LF82_1658] or ompF [LF82_1561] | -
Shikimate transport via diffusion (extracellular to periplasm) | Shikimate [extracellular space] ⇌ Shikimate [periplasm] | several | - | phoE [LF82_1658] or ompF [LF82_1561] or ompN [LF82_1563] or ompC [LF82_1560] | -
Selenite transport via diffusion (extracellular to periplasm) | Selenite [extracellular space] ⇌ Selenite [periplasm] | several | - | ompN [LF82_1563] or ompF [LF82_1561] or ompC [LF82_1560] or phoE [LF82_1658] | -
Tartrate transport via diffusion (extracellular to periplasm) | L-tartrate [extracellular space] ⇌ L-tartrate [periplasm] | several | - | phoE [LF82_1658] or ompF [LF82_1561] or ompN [LF82_1563] or ompC [LF82_1560] | -
Taurine transport via diffusion (extracellular to periplasm) | Taurine [extracellular space] ⇌ Taurine [periplasm] | several | - | phoE [LF82_1658] or ompF [LF82_1561] or ompN [LF82_1563] or ompC [LF82_1560] | -
Thiocyanate transport via diffusion (extracellular to periplasm) | Thiocyanate [extracellular space] ⇌ Thiocyanate [periplasm] | several | - | phoE [LF82_1658] or ompF [LF82_1561] or ompN [LF82_1563] or ompC [LF82_1560] | -
Thymidine transport via diffusion (extracellular to periplasm) | Thymidine [extracellular space] ⇌ Thymidine [periplasm] | several | - | phoE [LF82_1658] or ompF [LF82_1561] or ompN [LF82_1563] or ompC [LF82_1560] | -
L-tryptophan transport via diffusion (extracellular to periplasm) | L-Tryptophan [extracellular space] ⇌ L-Tryptophan [periplasm] | several | - | phoE [LF82_1658] or ompF [LF82_1561] or ompN [LF82_1563] or ompC [LF82_1560] | -
Thiamine transport via diffusion (extracellular to periplasm) | Thiamin [extracellular space] ⇌ Thiamin [periplasm] | several | - | phoE [LF82_1658] or ompF [LF82_1561] or ompN [LF82_1563] or ompC [LF82_1560] | -
Thiosulfate transport via diffusion (extracellular to periplasm) | Thiosulfate [extracellular space] ⇌ Thiosulfate [periplasm] | several | - | phoE [LF82_1658] or ompF [LF82_1561] or ompN [LF82_1563] or ompC [LF82_1560] | -
Phospho-L-threonine transport via diffusion (extracellular to periplasm) | L-Threonine O-3-phosphate [extracellular space] ⇌ L-Threonine O-3-phosphate [periplasm] | several | - | phoE [LF82_1658] or ompF [LF82_1561] or ompN [LF82_1563] or ompC [LF82_1560] | -
Tetracycline transport via diffusion (extracellular to periplasm) | Tetracycline [extracellular space] ⇌ Tetracycline [periplasm] | several | - | ompN [LF82_1563] or ompC [LF82_1560] or ompF [LF82_1561] or phoE [LF82_1658] | -
Tungstate transport via diffusion (extracellular to periplasm) | Tungstate [extracellular space] ⇌ Tungstate [periplasm] | several | - | ompC [LF82_1560] or ompN [LF82_1563] or phoE [LF82_1658] or ompF [LF82_1561] | -
Tyramine transport via diffusion (extracellular to periplasm) | Tyramine [extracellular space] ⇌ Tyramine [periplasm] | several | - | phoE [LF82_1658] or ompF [LF82_1561] or ompN [LF82_1563] or ompC [LF82_1560] | -
L-threonine transport via diffusion (extracellular to periplasm) | L-Threonine [extracellular space] ⇌ L-Threonine [periplasm] | several | - | phoE [LF82_1658] or ompF [LF82_1561] or ompN [LF82_1563] or ompC [LF82_1560] | -
Thymine transport via diffusion (extracellular to periplasm) | Thymine [extracellular space] ⇌ Thymine [periplasm] | several | - | ompF [LF82_1561] or ompN [LF82_1563] or ompC [LF82_1560] or phoE [LF82_1658] | -
Phopho-L-tyrosine transport via diffusion (extracellular to periplasm) | Phosphotyrosine [extracellular space] ⇌ Phosphotyrosine [periplasm] | several | - | ompC [LF82_1560] or phoE [LF82_1658] or ompF [LF82_1561] or ompN [LF82_1563] | -
L-tyrosine transport via diffusion (extracellular to periplasm) | L-Tyrosine [extracellular space] ⇌ L-Tyrosine [periplasm] | several | - | phoE [LF82_1658] or ompF [LF82_1561] or ompN [LF82_1563] or ompC [LF82_1560] | -
Trimethylamine N-oxide transport via diffusion (extracellular to periplasm) | Trimethylamine N-oxide [extracellular space] ⇌ Trimethylamine N-oxide [periplasm] | several | - | phoE [LF82_1658] or ompF [LF82_1561] or ompN [LF82_1563] or ompC [LF82_1560] | -
Trimethylamine transport via diffusion (extracellular to periplasm) | Trimethylamine [extracellular space] ⇌ Trimethylamine [periplasm] | several | - | phoE [LF82_1658] or ompF [LF82_1561] or ompN [LF82_1563] or ompC [LF82_1560] | -
UDP-N-acetyl-D-glucosamine transport via diffusion (extracellular to periplasm) | UDP-N-acetyl-D-glucosamine [extracellular space] ⇌ UDP-N-acetyl-D-glucosamine [periplasm] | several | - | phoE [LF82_1658] or ompF [LF82_1561] or ompN [LF82_1563] or ompC [LF82_1560] | -
UDP-N-acetyl-D-galactosamine transport via diffusion (extracellular to periplasm) | UDP-N-acetyl-D-galactosamine [extracellular space] ⇌ UDP-N-acetyl-D-galactosamine [periplasm] | several | - | phoE [LF82_1658] or ompF [LF82_1561] or ompN [LF82_1563] or ompC [LF82_1560] | -
Trehalose transport via diffusion (extracellular to periplasm) | Trehalose [extracellular space] ⇌ Trehalose [periplasm] | several | - | phoE [LF82_1658] or ompF [LF82_1561] or ompN [LF82_1563] or ompC [LF82_1560] | -
UDPgalactose transport via diffusion (extracellular to periplasm) | UDPgalactose [extracellular space] ⇌ UDPgalactose [periplasm] | several | - | phoE [LF82_1658] or ompF [LF82_1561] or ompN [LF82_1563] or ompC [LF82_1560] | -
UDP-D-glucuronate transport via diffusion (extracellular to periplasm) | UDP-D-glucuronate [extracellular space] ⇌ UDP-D-glucuronate [periplasm] | several | - | phoE [LF82_1658] or ompF [LF82_1561] or ompN [LF82_1563] or ompC [LF82_1560] | -
UDPglucose transport via diffusion (extracellular to periplasm) | UDPglucose [extracellular space] ⇌ UDPglucose [periplasm] | several | - | phoE [LF82_1658] or ompF [LF82_1561] or ompN [LF82_1563] or ompC [LF82_1560] | -
UMP transport via diffusion (extracellular to periplasm) | UMP [extracellular space] ⇌ UMP [periplasm] | several | - | ompF [LF82_1561] or ompN [LF82_1563] or ompC [LF82_1560] or phoE [LF82_1658] | -
Zinc (Zn+2) transport via diffusion (extracellular to periplasm) | Zinc [extracellular space] ⇌ Zinc [periplasm] | several | - | phoE [LF82_1658] or ompF [LF82_1561] or ompN [LF82_1563] or ompC [LF82_1560] | -
Uracil transport via diffusion (extracellular to periplasm) | Uracil [extracellular space] ⇌ Uracil [periplasm] | several | - | phoE [LF82_1658] or ompF [LF82_1561] or ompN [LF82_1563] or ompC [LF82_1560] | -
Urea transport via diffusion (extracellular to periplasm) | Urea [extracellular space] ⇌ Urea [periplasm] | several | - | phoE [LF82_1658] or ompF [LF82_1561] or ompN [LF82_1563] or ompC [LF82_1560] | -
L-valine transport via diffusion (extracellular to periplasm) | L-Valine [extracellular space] ⇌ L-Valine [periplasm] | several | - | phoE [LF82_1658] or ompF [LF82_1561] or ompN [LF82_1563] or ompC [LF82_1560] | -
Xanthine transport via diffusion (extracellular to periplasm) | Xanthine [extracellular space] ⇌ Xanthine [periplasm] | several | - | phoE [LF82_1658] or ompF [LF82_1561] or ompN [LF82_1563] or ompC [LF82_1560] | -
XMP transport via diffusion (extracellular to periplasm) | Xanthosine 5'-phosphate [extracellular space] ⇌ Xanthosine 5'-phosphate [periplasm] | several | - | phoE [LF82_1658] or ompF [LF82_1561] or ompN [LF82_1563] or ompC [LF82_1560] | -
Xanthosine transport via diffusion (extracellular to periplasm) | Xanthosine [extracellular space] ⇌ Xanthosine [periplasm] | several | - | phoE [LF82_1658] or ompF [LF82_1561] or ompN [LF82_1563] or ompC [LF82_1560] | -
L-xylulose transport via diffusion (extracellular to periplasm) | L-Xylulose [extracellular space] ⇌ L-Xylulose [periplasm] | several | - | phoE [LF82_1658] or ompF [LF82_1561] or ompN [LF82_1563] or ompC [LF82_1560] | -
D-xylose transport via diffusion (extracellular to periplasm) | D-Xylose [extracellular space] ⇌ D-Xylose [periplasm] | several | - | phoE [LF82_1658] or ompF [LF82_1561] or ompN [LF82_1563] or ompC [LF82_1560] | -
D-arabinose transport via diffusion (extracellular to periplasm) | D Arabinose [extracellular space] ⇌ D Arabinose [periplasm] | several | - | phoE [LF82_1658] or ompF [LF82_1561] or ompN [LF82_1563] or ompC [LF82_1560] | -

Subsystem: Transport, Outer Membrane Porin